Relations of Homo sapiens 1-methylnicotinamide in Recon X, through Pathway Commons
These relations were computed from reaction records, so a cited paper may support only one of the underlying steps.

1-methylnicotinamide is produced from S-adenosyl-L-methionine [PMID 8182091]; nicotinamide [PMID 1711890, 8182091, 8575745, 17641676, 24717514].